MNXR131606: glutamate carboxypeptidase

Reaction: methotrexate + H(+) + H2O = 4-Amino-N10-methylpteroic acid + L-glutamate
Mass and charge balanced.
EC numbers: 3.4.17.11 (glutamate carboxypeptidase)

The same reaction in each source database:
- SABIO-RK 12930: H2O + Methotrexate = L-Glutamate + 4-Amino-N10-methylpteroic acid
